Uracil Monophosphate (cpd30013) in ModelSEED biochemistry

Formed in:
- PRPP + Orotate <=> CO2 + PPi + Uracil Monophosphate (rxn34029, EC 2.4.2.10, 4.1.1.23)
Consumed in:
- ATP + Uracil Monophosphate <=> ADP + Uracil Diphosphate (rxn34030, EC 2.7.4.-)